Terpenoid backbone biosynthesis in Arabidopsis thaliana
Subsystem of Published model iRS1597, a genome-scale metabolic model of Arabidopsis thaliana. It holds 15 reactions and 21 genes.
The model file names no subsystems; reactions are grouped by the subsystem or pathway that their identifiers have in BiGG, VMH, KEGG or MetaCyc, so a group may be only a fragment of its pathway.

- Dimethylallyl diphosphate <=> Isopentenyl diphosphate in the cytoplasm. Isopentenyl-diphosphate delta3-delta2-isomerase, encoded by IPP2 or IPP1.
- Isopentenyl diphosphate + Dimethylallyl diphosphate => Diphosphate + Geranyl diphosphate in the cytoplasm. Dimethylallyl-diphosphate:isopentenyl-diphosphate, encoded by GGPS2 or GGPS1.
- Isopentenyl diphosphate + Geranyl diphosphate => Diphosphate + trans,trans-Farnesyl diphosphate in the cytoplasm. Geranyl-diphosphate:isopentenyl-diphosphate geranyltrans-transferase, encoded by GGPS2.
- Isopentenyl diphosphate + trans,trans,cis-Geranylgeranyl diphosphate <=> Diphosphate + Dehydrodolichol diphosphate in the cytoplasm. (2E,6E)-farnesyl-diphosphate:isopentenyl-diphosphate cistransferase (adding 10-55 isopentenyl units), encoded by SPS2 or ABC4 or SPS1 or COS1 or COX10.
- Diphosphate + Geranylgeranyl diphosphate => Isopentenyl diphosphate + trans,trans-Farnesyl diphosphate in the cytoplasm. trans,trans-Farnesyl-diphosphate:isopentenyl-diphosphate, encoded by GGPS2.
- NADPH + 5 H+ + Geranylgeranyl diphosphate => NADP+ + Phytyl diphosphate in the cytoplasm. geranylgeranyl reductase, encoded by AT1G74470.
- ADP + (R)-5-Diphosphomevalonate => ATP + (R)-5-Phosphomevalonate in the cytoplasm. ATP:(R)-5-phosphomevalonate phosphotransferase, encoded by AT1G31910.
- NADPH + H+ + 1-Deoxy-D-xylulose 5-phosphate => NADP+ + 2-C-Methyl-D-erythritol 4-phosphate in the cytoplasm. 1-Deoxy-D-xylulose-5-phosphate isomeroreductase, encoded by DXR.
- CTP + H+ + 2-C-Methyl-D-erythritol 4-phosphate <=> Diphosphate + 4-(Cytidine 5'-diphospho)-2-C-methyl-D-erythritol in the cytoplasm. CTP: 2-C-Methyl-D-erythritol 4-phosphate cytidylyltransferase, encoded by ISPD.
- ATP + 4-(Cytidine 5'-diphospho)-2-C-methyl-D-erythritol => ADP + 2 H+ + 2-Phospho-4-(cytidine 5'-diphospho)-2-C-methyl-D-erythritol in the cytoplasm. ATP:4-(Cytidine 5'-diphospho)-2-C-methyl-D-erythritol, encoded by CDPMEK.
- 2-Phospho-4-(cytidine 5'-diphospho)-2-C-methyl-D-erythritol <=> CMP + 2-C-Methyl-D-erythritol 2,4-cyclodiphosphate in the cytoplasm. 2-Phospho-4-(cytidine 5'-diphospho)-2-C-methyl-D-erythritol, encoded by ISPF.
- NADPH + H+ + 1-Hydroxy-2-methyl-2-butenyl 4-diphosphate => H2O + NADP+ + Isopentenyl diphosphate in the cytoplasm. isopentenyl-diphosphate:NAD(P)+ oxidoreductase, encoded by HDR.
- ATP + (R)-5-Diphosphomevalonate => ADP + Orthophosphate + CO2 + Isopentenyl diphosphate in the cytoplasm. ATP:(R)-5-diphosphomevalonate carboxy-lyase (adding ATP;, encoded by MVD1 or AT3G54250.
- 2 NADPH + 27 H+ + 9 (S)-3-Hydroxy-3-methylglutaryl-CoA => 2 NADP+ + 9 CoA + 2 (R)-Mevalonate in the cytoplasm. (R)-Mevalonate:NADP+ oxidoreductase (CoA acylating), encoded by HMG1 or HMG2.
- 9 ATP + 2 (R)-Mevalonate => 9 ADP + 11 H+ + 9 (R)-5-Phosphomevalonate in the cytoplasm. ATP:(R)-mevalonate 5-phosphotransferase, encoded by MK.